MetaCyc pathway: guanine and guanosine salvage III

1 reaction in ModelSEED biochemistry, ordered through shared intermediates.

1. rxn00914 | ATP:guanosine 5'-phosphotransferase | ATP + Guanosine <=> ADP + H+ + GMP | EC 2.7.1.73

Classes: Guanine and Guanosine Salvage; Purine Nucleotide Salvage; Purine Nucleotide Biosynthesis; Nucleoside and Nucleotide Biosynthesis

Contained in: superpathway of guanine and guanosine salvage